N-(2-(methylamino)ethyl)-5-isoquinolinesulfonamide
Mus musculus, Comparative Toxicogenomics Database, MeSH C053177

Interactions in context:
- N-(2-(methylamino)ethyl)-5-isoquinolinesulfonamide inhibits the reaction [[Cyclic AMP co-treated with Verapamil] results in increased expression of STAR protein] (PMID 19822634)

Effects on cell and tissue processes:
- N-(2-(methylamino)ethyl)-5-isoquinolinesulfonamide inhibits the reaction [Vitamin A results in increased positive regulation of retinoic acid receptor signaling pathway], in Embryo, Mammalian, Fibroblasts, Cell Line (PMID 26820057)
